# cyanidin 3-O-galactoside 2''-O-xylosyltransferase
EC 2.4.2.50
Class: Transferases > Glycosyltransferases > Pentosyltransferases
Systematic name: UDP-alpha-D-xylose:cyanidin-3-O-beta-D-galactoside 2''-O-xylosyltransferase
Also called: CGXT

Reaction:
UDP-alpha-D-xylose + cyanidin 3-O-beta-D-galactoside = UDP + cyanidin 3-O-(beta-D-xylosyl-(1->2)-beta-D-galactoside)

Reactions in KEGG:
UDP-D-xylose + Cyanidin 3-O-galactoside <=> UDP + Cyanidin 3-O-(beta-D-xylosyl-(1->2)-beta-D-galactoside) (R10257)

Substrates:
UDP-alpha-D-xylose; cyanidin 3-O-beta-D-galactoside

Products:
UDP; cyanidin 3-O-(beta-D-xylosyl-(1->2)-beta-D-galactoside)

Comment:
Isolated from the plant Daucus carota (Afghan cultivar carrot).

Orthologs:
cyanidin 3-O-galactoside 2''-O-xylosyltransferase (UFGT6b, K28822)

History:
EC 2.4.2.50 created 2013

References:
Rose A et al. Purification and characterization of glycosyltransferases involved in anthocyanin biosynthesis in cell-suspension cultures of Daucus carota L. Planta 198:397-403 (1996) PMID:8717136
